PJVK (Homo sapiens): relations recorded in Comparative Toxicogenomics Database

PJVK is affected by acrylamide [PMID 32763439]; aflatoxin B1 [PMID 21641981, 30157460]; all-trans-retinoic acid [PMID 33167477]; butanal [PMID 26079696]; cisplatin [PMID 27392435]; cyclosporin A [PMID 20106945]; dimethyl sulfoxide [PMID 24834073]; dioxygen [PMID 26516004]; iron dichloride [PMID 35984750]; nickel atom [PMID 24768652, 25583101]; sodium dodecyl sulfate [PMID 31734321]; trichostatin A [PMID 24935251]; valproic acid [PMID 29154799].